6beta-hydroxy-beta-amyrin (cpd32365) in ModelSEED biochemistry

formula C30H50O2, charge 0, mass 442.724; SMILES CC1(C)CC[C@]2(C)CC[C@]3(C)C(=CC[C@@H]4[C@@]5(C)CC[C@H](O)C(C)(C)[C@@H]5[C@H](O)C[C@]43C)[C@@H]2C1; InChIKey JYNBNJRQZZSLPN-NYVWVNPOSA-N

Synonyms: (3beta,6beta)-olean-12-ene-3,6-diol; daturadiol; olean-12-ene-3beta,6beta-diol

MetaCyc CPD-20244; ChEBI 138955

Formed in:
- O2 + beta-Amyrin + Reduced flavin <=> H2O + H+ + Flavin + 6beta-hydroxy-beta-amyrin (rxn42703, EC 1.14.14.64)
- O2 + beta-amyrin + reduced [NADPH--hemoprotein reductase] <=> H2O + H+ + 6beta-hydroxy-beta-amyrin + oxidized [NADPH--hemoprotein reductase] (rxn53898)